Possible Homo sapiens genes, matched automatically to the figure's text: MAP2K7, A4GALT, MAP2K5, MAP2K3, MAPK14, MAPK8, MAPK9, MAPK3, MAP2K6, MAPK13, MAPK12, MAPK1, MAP2K4, MAPK10, MAPK11

Caption: Schematic illustration of the basic functioning of MAPK pathways. Receptors sense specific extracellular stimuli (denoted by A, B, and C) and activate MAPKKKs. This step usually involves other factors, such as G proteins or protein kinases. Activation of MAPKKK results in phosphorylation and activation of MAPKK. Some MAPKKKs are also capable of activating unrelated protein kinases (PK) of other pathways. MAPKKs activate MAPKs. MAPKs target different substrates, including transcription factors, cytoskeletal proteins, or other kinases and phosphatases, which are then directly or indirectly responsible for the responses. Arrows indicate activation of targets.
Paper: Connecting oxidative stress, auxin, and cell cycle regulation  through a plant mitogen-activated protein kinase pathway. Heribert Hirt. Proc Natl Acad Sci U S A. 2000 Mar 14;97(6):2405-2407. PMC33972, Figure 1
Pathway figure: The basic functioning of MAPK pathways
